Pathway: glycolysis
Organism: Notamacropus eugenii (Tammar wallaby) (Macropus eugenii)

Class: Carbohydrate degradation

Sub-pathway: pyruvate from D-glyceraldehyde 3-phosphate
Step 2 of 5: Phosphoglycerate kinase 1, gene PGK1, UniProt P29408, EC 2.7.11.1, 2.7.2.3
  (2R)-3-phosphoglycerate + ATP <=> (2R)-3-phospho-glyceroyl phosphate + ADP [RHEA:14801]
  L-seryl-[protein] + ATP = O-phospho-L-seryl-[protein] + ADP + H(+) [RHEA:17989]
  Cofactors: Mg(2+)
  Location: Cytoplasm, cytosol. Mitochondrion matrix
  Function: Catalyzes one of the two ATP producing reactions in the glycolytic pathway via the reversible conversion of 1,3-diphosphoglycerate to 3-phosphoglycerate. Both L- and D- forms of purine and pyrimidine nucleotides can be used as substrates, but the activity is much lower on pyrimidines. In addition to its role as a glycolytic enzyme, it seems that PGK-1 acts as a polymerase alpha cofactor protein (primer recognition protein). Acts as a protein kinase when localized to the mitochondrion where it phosphorylates pyruvate dehydrogenase kinase PDK1 to inhibit pyruvate dehydrogenase complex activity and suppress the formation of acetyl-coenzyme A from pyruvate, and consequently inhibit oxidative phosphorylation and promote glycolysis. May play a role in sperm motility.
  Evidence for the pathway: by similarity
